fenarimol
organism not stated, Comparative Toxicogenomics Database, MeSH C033789

Fenarimol results in decreased activity of protein:
- CYP19A1 (PMID 16324804)
